De novo sphingomyelin biosynthesis (CerS4) C20 Recon4IMD
GO-CAM causal activity model. Organism: Homo sapiens.
Keep in development

Steps, upstream to downstream:
1. diacylglycerol-dependent serine/threonine kinase activity, enabled by PRKD2 [PMID 11729268]
   input: CERT1 [PMID 11729268]
   occurs in: Golgi trans cisterna membrane [PMID 11729268]
   part of: ER to Golgi ceramide transport (part of sphingomyelin biosynthetic process) [PMID 11729268]
   small-molecule activator (+): 1,2-diacyl-sn-glycerol (located in cytoplasmic side of Golgi membrane)
   directly negatively regulates (-) step 14 (CERT1 ceramide transfer activity) [PMID 17591919]
   directly positively regulates (+) step 16 (OSBP phosphatidylinositol-4-phosphate-cholesterol exchange activity) [PMID 20444975]
2. protein serine kinase activity, enabled by CSNK1G2 [PMID 19005213]
   input: CERT1 [PMID 19005213]
   occurs in: cytoplasmic side of trans-Golgi network membrane [PMID 19005213]
   part of: sphingomyelin biosynthetic process [PMID 19005213]
   directly negatively regulates (-) step 14 (CERT1 ceramide transfer activity) [PMID 19005213]
3. phosphatidylinositol kinase activity, enabled by PI4KB [PMID 24209621]
   phosphatidylinositol (located in cytoplasmic side of trans-Golgi network membrane) => 1-phosphatidyl-1D-myo-inositol 4-phosphate(3-) (located in cytoplasmic side of trans-Golgi network membrane) [PMID 24209621]
   occurs in: cytoplasmic side of trans-Golgi network membrane [PMID 24209621]
   part of: regulation of intracellular cholesterol transport [PMID 24209621]
4. phosphatidylinositol-4-phosphate phosphatase activity, enabled by SACM1L [PMID 24209621]
   1-phosphatidyl-1D-myo-inositol 4-phosphate(3-) (located in cytoplasmic side of endoplasmic reticulum membrane) => phosphatidylinositol (located in cytoplasmic side of endoplasmic reticulum membrane) [PMID 24209621]
   occurs in: cytoplasmic side of endoplasmic reticulum membrane [PMID 24209621]
   part of: regulation of intracellular cholesterol transport [PMID 24209621]
5. phosphatidylinositol transfer activity, enabled by PITPNM1 [PMID 10531358]
   phosphatidylinositol (located in cytoplasmic side of endoplasmic reticulum membrane) => phosphatidylinositol (located in cytoplasmic side of trans-Golgi network membrane) [PMID 10531358]
   occurs in: endoplasmic reticulum-trans-Golgi network membrane contact site [PMID 24209621]
   part of: phosphatidylinositol 4-phosphate biosynthetic process [PMID 10531358]
6. protein-membrane adaptor activity, enabled by VAPA [PMID 18165232]
   occurs in: endoplasmic reticulum membrane [PMID 18165232]
   part of: regulation of intracellular lipid transport [PMID 18165232]
   directly positively regulates (+) step 7 (PPM1L protein serine/threonine phosphatase activity) [PMID 18165232]
7. protein serine/threonine phosphatase activity, enabled by PPM1L [PMID 18165232]
   input: CERT1 [PMID 18165232]
   occurs in: endoplasmic reticulum membrane [PMID 18165232]
   part of: regulation of intracellular lipid transport [PMID 18165232]
   directly positively regulates (+) step 14 (CERT1 ceramide transfer activity) [PMID 17591919]
8. lipid sensor activity, enabled by ORMDL2 [PMID 40744120]
   occurs in: endoplasmic reticulum membrane [PMID 12093374]
   part of: negative regulation of ceramide biosynthetic process [PMID 25691431]
   small-molecule activator (+): N-icosanoylsphingosine (located in cytoplasmic side of endoplasmic reticulum membrane)
   directly negatively regulates (-) step 9 (serine palmitoyltransferase complex serine C-palmitoyltransferase activity) [PMID 20182505]
9. serine C-palmitoyltransferase activity, enabled by serine palmitoyltransferase complex (made of SPTLC1, SPTLC2, SPTSSA) [PMID 19416851]
   palmitoyl-CoA(4-) (located in cytoplasmic side of endoplasmic reticulum membrane) + L-serine zwitterion (located in cytosol (part of cytoplasmic side of endoplasmic reticulum membrane)) => 3-dehydrosphinganinium(1+) (located in cytoplasmic side of endoplasmic reticulum membrane) [PMID 19416851]
   occurs in: cytoplasmic side of endoplasmic reticulum membrane [PMID 19416851]
   part of: ceramide biosynthetic process (part of sphingomyelin biosynthetic process) [PMID 19416851]
10. 3-dehydrosphinganine reductase activity, enabled by KDSR [PMID 36170811]
   3-dehydrosphinganinium(1+) (located in cytoplasmic side of endoplasmic reticulum membrane) => sphinganine(1+) (located in cytoplasmic side of endoplasmic reticulum membrane) [PMID 36170811]
   occurs in: cytoplasmic side of endoplasmic reticulum membrane [PMID 19416851]
   part of: ceramide biosynthetic process (part of sphingomyelin biosynthetic process) [PMID 16120614]
11. sphingosine N-acyltransferase activity, enabled by CERS4 [PMID 20222015]
   N-icosanoylsphingosine (located in cytoplasmic side of endoplasmic reticulum membrane) + sphinganine(1+) (located in cytoplasmic side of endoplasmic reticulum membrane) => N-eicosanoylsphinganine (located in cytoplasmic side of endoplasmic reticulum membrane) [PMID 29632068]
   occurs in: cytoplasmic side of endoplasmic reticulum membrane [PMID 36170811]
   part of: ceramide biosynthetic process (part of sphingomyelin biosynthetic process) [PMID 36170811]
12. sphingolipid delta-4 desaturase activity, enabled by DEGS1 [PMID 30620338]
   N-eicosanoylsphinganine (located in cytoplasmic side of endoplasmic reticulum membrane) => N-icosanoylsphingosine (located in cytoplasmic side of endoplasmic reticulum membrane) [PMID 30620338]
   occurs in: cytoplasmic side of endoplasmic reticulum membrane [PMID 16120614]
   part of: ceramide biosynthetic process (part of sphingomyelin biosynthetic process) [PMID 16120614]
13. sphingomyelin synthase activity, enabled by SGMS1 [PMID 30242129]
   N-icosanoylsphingosine (located in cytoplasmic side of trans-Golgi network membrane) + 1,2-diacyl-sn-glycero-3-phosphocholine (located in trans-Golgi network membrane) => N-icosadienoylsphingosine-1-phosphocholine (located in lumenal side of trans-Golgi network membrane) + 1,2-diacyl-sn-glycerol (located in cytoplasmic side of Golgi membrane) [PMID 30242129]
   occurs in: lumenal side of trans-Golgi network membrane [PMID 30242129]
   part of: sphingomyelin biosynthetic process (part of regulation of glucosylceramide biosynthetic process) [PMID 30242129]
14. ceramide transfer activity, enabled by CERT1 [PMID 15596449]
   N-icosanoylsphingosine (located in cytoplasmic side of endoplasmic reticulum membrane) => N-icosanoylsphingosine (located in cytoplasmic side of trans-Golgi network membrane) [PMID 15596449]
   occurs in: endoplasmic reticulum-trans-Golgi network membrane contact site [PMID 39106189]
   part of: sphingomyelin biosynthetic process [PMID 39106189]
15. protein-membrane adaptor activity, enabled by VAPA [PMID 24209621]
   occurs in: endoplasmic reticulum membrane [PMID 24209621]
   part of: regulation of intracellular lipid transport [PMID 24209621]
   directly positively regulates (+) step 16 (OSBP phosphatidylinositol-4-phosphate-cholesterol exchange activity) [PMID 24209621]
16. phosphatidylinositol-4-phosphate-cholesterol exchange activity, enabled by OSBP [PMID 24209621]
   1-phosphatidyl-1D-myo-inositol 4-phosphate(3-) (located in cytoplasmic side of trans-Golgi network membrane) + cholesterol (located in cytoplasmic side of endoplasmic reticulum membrane) => 1-phosphatidyl-1D-myo-inositol 4-phosphate(3-) (located in cytoplasmic side of endoplasmic reticulum membrane) + cholesterol (located in cytoplasmic side of trans-Golgi network membrane) [PMID 24209621]
   occurs in: endoplasmic reticulum-trans-Golgi network membrane contact site [PMID 24209621]
   part of: regulation of intracellular lipid transport [PMID 24209621]

Gene products: CERS4, CERT1, CSNK1G2, DEGS1, KDSR, ORMDL2, OSBP, PI4KB, PITPNM1, PPM1L, PRKD2, SACM1L, SGMS1, SPTLC1, SPTLC2, SPTSSA, VAPA